MIBiG BGC0003067: nonactic acid

Organism: Streptomyces griseus DSM 40695 or Tü 10 or ETH 7796 (NCBI taxon 67263)
Biosynthetic class: PKS, Type II arylpolyene (ketide length 18)
Locus: AF074603. Evidence linking the locus to the compound: Heterologous expression [url:https://www.ncbi.nlm.nih.gov/nuccore/AF074603, url:https://doi.org/10.1021/ja0100827]
Annotation: completeness unknown, quality high, entry pending.

In the reference article there are 3 GenBank accession numbers, however only one was found in the NCBI database. The article shows 22 genes involved in the biosynthesis, however in NCBI only 14 genes were identified. Perhaps the other 8 genes belong in the other genomes. 

Compounds
- nonactic acid: C10H18O4, 202.1205 Da; SMILES CC(CC1CCC(O1)C(C)C(=O)O)O; structure evidence: Mass spectrometry [doi:10.1021/ja0100827]

Genes, in cluster order
- nonK (AAD37450.1): NonK. predicted role: biosynthetic, additional; domain order PKS_KS(Trans-AT-KS)
- nonJ (AAD37451.1): NonJ. predicted role: biosynthetic, additional; domain order PKS_KS(Hybrid-KS)
- nonM (AAD37452.1): putative ketoacyl reductase. predicted role: biosynthetic, additional; domain order PKS_KR
- nonE (AAD37453.1): putative ketoacyl reductase. predicted role: biosynthetic, additional; domain order PKS_KR
- nonD (AAC26133.1): putative diester hydrolase
- nonL (AAC26134.1): putative nonactic acid:CoASH ligase. predicted role: biosynthetic, additional; domain order AMP-binding
- nonS (AAC26135.1): nonactate synthase. predicted role: biosynthetic, additional; domain order ECH
- nonR (AAD37454.1): tetranactin resistance protein. predicted role: biosynthetic, additional; domains Abhydrolase_6, PF00561
- nonB (AAD37455.1): NonB
- nonC (AAD37456.1): NonC
- nonF (AAD37457.1): NonF
- nonI (AAD37458.1): putative acetoacetate reductase
- nonG (AAD37459.1): putative transcriptional repressor. predicted role: regulatory
- nonH (AAD37460.1): putative flavoprotein reductase

References: url:https://www.ncbi.nlm.nih.gov/nuccore/AF074603, url:https://doi.org/10.1021/ja0100827, doi:10.1021/ja0100827